# PirR regulon

Organism: Cyanothece sp. ATCC 51142
Source: RegPrecise 3
Regulator type: Transcription factor
Regulation mode: repressor
Size: 1 genes in 1 operons
Method: comparative genomics reconstruction; positions are relative to the first gene's start codon

Regulated operons:
- pirA. Sites: TTGTGTCTTTTTTAGATACTT at -51 (score 5.1); TTGTCAATCATTTAGATACAA at -22 (score 5.3); TTGTCTTTTATTTAAAAACAA at 19 (score 5.3). Genes: pirA (cce_2769): Pirin-like protein.

Biological process: Salt stress response
Regulator family: LysR
Regulator locus tag: cce_3753
Regulog: PirR - Cyanobacteria
